# Charcot-Marie-Tooth disease
Organism: Homo sapiens
Source: UniProt keyword, keyword

Members (64):
- AARS1, AIFM1, ATP1A1, BAG3, CADM3, CFAP276, COX6A1, DHTKD1, DNM2, DYNC1H1, EGR2, FBLN5, FGD4, FIG4, GARS1, GBF1, GDAP1, GJB1, GNB4, HARS1, HK1, HSPB1, HSPB8, IGHMBP2, INF2, ITPR3, JAG1, KARS1, KIF1B, LITAF, LMNA, LRSAM1, MARS1, MED25, MFN2, MME, MORC2, MPV17, MPZ, MTMR2, NAGLU, NDRG1, NEFH, NEFL, PDK3, PDXK, PLEKHG5, PMP2, PMP22, POLR3B
- PRPS1, PRX, RAB7A, SBF1, SBF2, SH3TC2, SLC12A6, SLC25A46, SPG11, SURF1, TRIM2, TRPV4, VCP, YARS1